A drug

[Properties]
  Formula: C24H32O5
  Exact mass: 400.2250
  Mol weight: 400.51

[Efficacy]
  Anti-inflammatory

[Targets]
  NR3C1 (GR)

[Pathways of the targets]
  Neuroactive ligand-receptor interaction (hsa04080)

[Class]
  Anti-inflammatory
  DG01955  Corticosteroid
  DG02068  Glucocorticoid
  Dermatological agent
  DG03243  Atopic dermatitis agent

This drug is Deprodone propionate (JAN).
KEGG drug D01434
Also called: Allomidon (TN)

[Classification]
  Therapeutic category of drugs in Japan > 2  Agents affecting individual organs > 26  Epidermides > 264  Analgesics, anti-itchings, astringents, anti-inflammatory agents > 2646  Adrenocorticotropic hormones
  Drug groups > Anti-inflammatory > DG01955  Corticosteroid > DG02068  Glucocorticoid
  Drug groups > Dermatological agent > DG03243  Atopic dermatitis agent
  Target-based classification of drugs > Nuclear receptors > Estrogen like receptors > 3-Ketosteroid receptor > NR3C1 (GR)
  Topical steroids potency [br08317.html] > Classification in Japan

[Comment]
  Corticosteroid
  Therapeutic category: 2646
  Product: D01434<JP>

[Cross-references]
  CAS: 20424-00-4
  PubChem: 7848497
  ChEBI: 31465
  LigandBox: D01434
  J-GLOBAL: J280.592H
